EC 6.2.1.63: L-arginine--[L-arginyl-carrier protein] ligase

Class: Ligases (EC 6.-.-.-) > Forming carbon-sulfur bonds (EC 6.2.-.-) > Acid--thiol ligases (EC 6.2.1.-)
Reaction catalysed:
- holo-[peptidyl-carrier protein] + L-arginine + ATP = L-arginyl-[peptidyl-carrier protein] + AMP + diphosphate
Rhea reactions: holo-[peptidyl-carrier protein] + L-arginine + ATP = L-arginyl-[peptidyl-carrier protein] + AMP + diphosphate (RHEA:62492)
Comments:
- The adenylation domain of the enzyme catalyzes the activation of L-arginine to (L-arginyl)adenylate, followed by the transfer of the activated compound to the free thiol of a phosphopantetheine arm of a peptidyl-carrier protein domain.
- The peptidyl-carrier protein domain may be part of the same protein, or of a different protein.
- This activity is often found as part of a larger non-ribosomal peptide synthase.
Cofactors recorded on its proteins: pantetheine 4'-phosphate (1)
Pathways recorded on its proteins:
- Siderophore biosynthesis (1)

Swiss-Prot proteins (1 in 1 organisms):
- Vibrio anguillarum (Listonella anguillarum): vabF (Q0E7C4)
